CDK12: innate immunity interactions
Curated in InnateDB. Organism: Homo sapiens.

- CCNK physically associates with CDK12 (physical association). anti bait coimmunoprecipitation, epithelial cell, embryonic kidney cell line, PMID 22012619
- CCNK physically associates with CDK12 (physical association). anti tag coimmunoprecipitation, epithelial cell, embryonic kidney cell line, PMID 22988298